A KEGG reference pathway (all organisms)

[Interactions and regulation]
Key: -> activation, -| inhibition, => induced expression, =| repressed expression, --- binding, -+- dissociation, ..> indirect effect, -/- lost interaction, ... state change.
TNFSF6 -> TNFRSF6
MHC1 -> TRAV/TRBV
CD80/CD86 -> CD28
MHC2 -> TRAV/TRBV
MHC1 -/- KIR2DL1_2_3 group (KIR2DL1_2_3, KIR2DL5, KIR3DL, KLRC1, KLRD1)

[Orthologs on the map]
granzyme B (GZMB, K01353) [EC 3.4.21.79]: human GZMB
tumor necrosis factor superfamily, member 2 (TNF, TNFA, K03156): human TNF
interleukin 1 alpha (IL1A, K04383): human IL1A
tumor necrosis factor ligand superfamily member 6 (TNFSF6, FASL, K04389): human FASLG
tumor necrosis factor receptor superfamily member 6 (TNFRSF6, FAS, K04390): human FAS
interleukin 1 beta (IL1B, K04519): human IL1B
interferon gamma (IFNG, K04687): human IFNG
interleukin 6 (IL6, K05405): human IL6
CD80 antigen (CD80, K05412): human CD80
CD86 antigen (CD86, K05413): human CD86
interleukin 2 (IL2, K05429): human IL2
CD28 antigen (CD28, K06470): human CD28
killer cell lectin-like receptor subfamily D member 1 (KLRD1, CD94, K06516): human KLRD1
killer cell lectin-like receptor subfamily C1 (KLRC1, NKG2A, K06541): human KLRC1
MHC class I antigen (MHC1, K06751): human HLA-A, HLA-B, HLA-C, HLA-E, HLA-F, HLA-G
MHC class II antigen (MHC2, K06752): human 100507709, 100507714, 100509457, 101060835, HLA-DMA, HLA-DMB, HLA-DOA, HLA-DOB, HLA-DPA1, HLA-DPB1, HLA-DQA1, HLA-DQA2, HLA-DQB1, HLA-DQB2, HLA-DRA, HLA-DRB1, HLA-DRB3, HLA-DRB4, HLA-DRB5
perforin 1 (PRF1, K07818): human PRF1
killer cell immunoglobulin-like receptor 3DL (KIR3DL, CD158, K07980): human 112268355, KIR3DL3, KIR3DL1, KIR3DL2, KIR3DS1
killer cell immunoglobulin-like receptor 2DL1/2/3 (KIR2DL1_2_3, CD158A_B, K07981): human KIR2DL1, KIR2DL2, KIR2DL3
T cell receptor alpha chain V region (TRAV, K10784)
T-cell receptor beta chain V region (TRBV, K10785)
killer cell immunoglobulin-like receptor 2DL5 (KIR2DL5, CD158F, K24232): human KIR2DL5A

[Compounds]
Lipopolysaccharide (C00338)
Nitric oxide (C00533)

Name of this pathway: Graft-versus-host disease
KEGG reference pathway map05332
Class: Human Diseases > Immune disease

Graft-versus-host disease (GVHD) is a lethal complication of allogeneic hematopoietic stem cell transplantation (HSCT) where immunocompetent donor T cells attack the genetically disparate host cells. GVHD pathophysiology can be summerized in a three-step process. Step 1 involves the development of an inflammatory milieu resulting from damage in the host tissues induced by the preparative chemotherapy or radiotherapy regimen. Damaged tissues secrete inflammatory cytokines, including interleukin 1 (IL-1), and tumor necrosis factor (TNF-alpha ). During step 2, antigen-presenting cells (APCs) trigger the activation of donor-derived T cells, which induce further T-cell expansion, induce cytotoxic T lymphocytes (CTL) and natural killer (NK) cells responses and prime additional mononuclear phagocytes to produce TNF-alpha and IL-1. Also, nitric oxide (NO) is produced by activated macrophages, and it may contribute to the tissue damage seen during step 3. During step 3, the effector phase, activated CTL and NK cells mediate cytotoxicity against target host cells through Fas-Fas ligand interactions and perforin-granzyme B.

[Diseases]
Graft-versus-host disease (H00084)

[Related pathways]
Cytokine-cytokine receptor interaction (map04060)
Apoptosis (map04210)
Cell adhesion molecules (map04514)
Antigen processing and presentation (map04612)
Toll-like receptor signaling pathway (map04620)
Natural killer cell mediated cytotoxicity (map04650)
T cell receptor signaling pathway (map04660)

[References]
Ferrara JL and Reddy P. Pathophysiology of graft-versus-host disease. Semin Hematol 43:3-10 (2006) doi:10.1053/j.seminhematol.2005.09.001
Reddy P. Pathophysiology of acute graft-versus-host disease. Hematol Oncol 21:149-61 (2003) doi:10.1002/hon.716
Sun Y et al. Pathophysiology of acute graft-versus-host disease: recent advances. Transl Res 150:197-214 (2007) doi:10.1016/j.trsl.2007.06.003
Jaksch M and Mattsson J. The pathophysiology of acute graft-versus-host disease. Scand J Immunol 61:398-409 (2005) doi:10.1111/j.1365-3083.2005.01595.x
Vogelsang GB et al. Pathogenesis and treatment of graft-versus-host disease after bone marrow transplant. Annu Rev Med 54:29-52 (2003) doi:10.1146/annurev.med.54.101601.152339
Reddy P and Ferrara JL. Immunobiology of acute graft-versus-host disease. Blood Rev 17:187-94 (2003) doi:10.1016/S0268-960X(03)00009-2
Blazar BR and Murphy WJ. Bone marrow transplantation and approaches to avoid graft-versus-host disease (GVHD). Philos Trans R Soc Lond B Biol Sci 360:1747-67 (2005) doi:10.1098/rstb.2005.1701
Couriel D et al. Acute graft-versus-host disease: pathophysiology, clinical manifestations, and management. Cancer 101:1936-46 (2004) doi:10.1002/cncr.20613
Jacobsohn DA and Vogelsang GB. Acute graft versus host disease. Orphanet J Rare Dis 2:35 (2007) doi:10.1186/1750-1172-2-35
PubMed ids linked to this entry: 12359826, 14556773, 14735553, 15372473, 15882431, 16147539, 16412784, 17784964, 17900507
